# PdxQ2 - Caulobacterales

Organism: Caulobacterales
Source: RegPrecise 3
Regulator type: Transcription factor
Genomes: Caulobacter sp. K31 (3 genes); Caulobacter segnis ATCC 21756 (3 genes)
Most common sites: TGTATTGTCAT-(1)-GTGACAATGTT, GATATTGTCAC-(1)-GTGACAATATA, TATATTGTCAC-(1)-GTGACAATATC, CTGATTGTCAC-(1)-GGGACAATAAA, CTTATTGTCAT-(1)-ATGACAATATG, CATATTGTCAT-(1)-ATGACAATAAG

Regulated gene orthologs, most conserved first:
- phzF (Phenazine biosynthesis protein PhzF): 2 of 2 genomes (Caul_4473, Cseg_0699)
- PF01810 (Transporter, LysE family): 2 of 2 genomes (Caul_0976, Cseg_3420)
- pdxQ2 (Transcriptional regulator, GntR/MocR family): 2 of 2 genomes (Caul_0975, Cseg_3419)

Biological process: Metabolite transport; Pyridoxine/pyridoxal homeostasis
Regulator family: GntR/MocR
